Selective Progesterone Receptor Modulators—Mechanisms and Therapeutic Utility
Selective Progesterone Receptor Modulators—Mechanisms and Therapeutic Utility. Md Soriful Islam, et al. Endocr Rev. 2020 Oct;41(5):bnaa012. PMC8659360, F1

Progesterone role in reproductive diseases. Progesterone synthesis starts with the signal from the hypothalamus to the pituitary gland to release FSH and LH, which further stimulate ovaries to produce progesterone. Progesterone primarily regulates female reproductive function and breast development. Binding of progesterone at its receptor differentially affects tissue growth at its various sites of action. Progesterone is thought to be stimulatory for uterine fibroid growth, while it is protective for endometrial cancer and endometriosis. The effect of progesterone on breast cancer is complex and variable. Progesterone plays a role in the growth and development of uterine fibroids through stimulation of cell proliferation and facilitating extracellular matrix accumulation. This occurs through activation of the AKT and TGF-β3 pathways and the effects of their downstream intermediaries. Progesterone is thought to negatively impact the development of endometriosis; a reduction in P4-regulated genes and PR-B expression in stromal cells has been reported in endometriotic lesions. Progesterone is thought to play a protective role in the development of some endometrial cancers through downregulation of the TGF-β signaling cascades, with the downstream effect inhibiting the growth of endometrial epithelial cells and reducing cancer cell viability and invasion. In the breast, the role of progesterone is complex and controversial. P4 has been shown to drive proliferation, survival, invasion, and angiogenesis of breast cancer cells through the EGF and Wnt-1 pathway, as well as various other intermediaries. In contrast, progestin has also been shown to induce MKP-1 (MAPK phosphatase 1) expression in a PR-dependent fashion as a means of inducing antiproliferative effects.

Automatic matches of the figure's words to Homo sapiens gene names (unchecked): HT, EGF, WNT1, SMAD4, SMAD2, SMAD3
